diphenyltin chloride
Danio rerio, Comparative Toxicogenomics Database, MeSH C086664

Diphenyltin chloride results in decreased activity of protein:
- gstp1.2, gstr, gstt1a (PMID 31706034)
